SNR63 (SGD:S000006454)
Organism: Saccharomyces cerevisiae S288C
Type: Gene Ontology causal activity model

Annotated activities:
- SNR63 acts in rRNA methylation [match to sequence model: PMID 10024243]
- SNR63 has rRNA 2'-O-ribose methylation guide activity [mutant phenotype: PMID 10024243]
Other statements:
- SNR63 (located in nucleolus) [curator inference: PMID 10024243]
- SNR63 (part of box C/D methylation guide snoRNP complex) [physical interaction: PMID 11081632]